Ortholog: cyclin-dependent kinase inhibitor 1B
KEGG ortholog K06624
Symbol: CDKN1B, P27, KIP1

Pathways:
Endocrine resistance (map01522)
ErbB signaling pathway (map04012)
HIF-1 signaling pathway (map04066)
FoxO signaling pathway (map04068)
Cell cycle (map04110)
PI3K-Akt signaling pathway (map04151)
AGE-RAGE signaling pathway in diabetic complications (map04933)
Cushing syndrome (map04934)
Measles (map05162)
Human papillomavirus infection (map05165)
Epstein-Barr virus infection (map05169)
Pathways in cancer (map05200)
Transcriptional misregulation in cancer (map05202)
Viral carcinogenesis (map05203)
MicroRNAs in cancer (map05206)
Prostate cancer (map05215)
Chronic myeloid leukemia (map05220)
Small cell lung cancer (map05222)
Gastric cancer (map05226)

Diseases:
Gastric cancer (H00018)
Prostate cancer (H00024)
Multiple endocrine neoplasia syndrome (H00247)
Pituitary adenomas (H01102)
Cushing syndrome (H01431)

Genes in model organisms:
Homo sapiens (human): CDKN1B
Mus musculus (house mouse): Cdkn1b
Rattus norvegicus (rat): Cdkn1b
Danio rerio (zebrafish): cdkn1bb, cdkn1ba

Cross-references:
GO: 0004861

References:
Polyak K et al. Cloning of p27Kip1, a cyclin-dependent kinase inhibitor and a potential mediator of extracellular antimitogenic signals. Cell 78:59-66 (1994) PMID:8033212
Lee J and Kim SS. The function of p27 KIP1 during tumor development. Exp Mol Med 41:765-71 (2009) doi:10.3858/emm.2009.41.11.102
